Pathway figure: A simplified network identified by IPA pathway
Paper: Dissect the Dynamic Molecular Circuits of Cell Cycle Control through Network Evolution Model. Yang Peng, et al. Biomed Res Int. 2017;2017:2954351. PMC5390606, F2
Automatic matches of the figure's words to Homo sapiens gene names (unchecked): CCNB1, CDKN1B, CDH1, CCND1, TP53

Caption: A simplified network identified by IPA pathway. Five key cell cycle regulators were selected to represent the complexity of protein-protein actions involved in the cell cycle regulation.
